MetaCyc pathway: 3-dehydroquinate biosynthesis II (archaea)

6 reactions in ModelSEED biochemistry, ordered through shared intermediates.

1. rxn00337 | ATP:L-aspartate 4-phosphotransferase | ATP + L-Aspartate <=> ADP + 4-Phospho-L-aspartate | EC 2.7.2.4; dG'0 4.6 +/- 0.0 kcal/mol (openTECR)
2. rxn01643 | L-Aspartate-4-semialdehyde:NADP+ oxidoreductase (phosphorylating) | NADP + Phosphate + L-Aspartate4-semialdehyde <=> NADPH + H+ + 4-Phospho-L-aspartate | EC 1.2.1.11; dG'0 -2.1 +/- 1.0 kcal/mol (openTECR)
3. rxn15748 | R08568 | L-Aspartate4-semialdehyde + 6-deoxy-5-ketofructose 1-phosphate <=> Hydroxypyruvaldehyde phosphate + 2-Amino-3,7-dideoxy-D-threo-hept-6-ulosonic acid | EC 2.2.1.-, 2.2.1.10, 4.1.2.-
4. rxn20827 | 6-deoxy-5-ketofructose 1-phosphate synthase | 2-Oxopropanal + beta-D-Fructose 1,6-bisphosphate <=> Glyceraldehyde3-phosphate + 6-deoxy-5-ketofructose 1-phosphate | EC 2.2.1.-; dG'0 3.4 +/- 0.5 kcal/mol (eQuilibrator)
5. rxn24594 | RXN-8075.c | Glyceraldehyde3-phosphate => Phosphate + enolaldehyde | dG'0 -13.6 +/- 0.5 kcal/mol (eQuilibrator)
6. rxn20828 | RXN-10054.c | enolaldehyde <=> 2-Oxopropanal | dG'0 0.0 +/- 0.0 kcal/mol (eQuilibrator)

Classes: 3-Dehydroquinate Biosynthesis; Chorismate Biosynthesis; Aromatic Compound Biosynthesis

Contained in: chorismate biosynthesis II (archaea)